iMM1415: Tyrosine metabolism
Organism: Mus musculus
45 reactions and 32 genes.

1. Hydrogen peroxide synthesis (NADPH dependent), EC 1.6.3.1
   H+ + Nicotinamide adenine dinucleotide phosphate - reduced + O2 -> Hydrogen peroxide + Nicotinamide adenine dinucleotide phosphate  (cytosol)
   Genes: Duox1 or Duox2 or Duox1

2. Tyrosine 3-monooxygenase
   O2 + Tetrahydrobiopterin + L-Tyrosine -> 3,4-Dihydroxy-L-phenylalanine + Tetrahydrobiopterin-4a-carbinolamine  (cytosol)
   Genes: Th or Th or Th

3. 3-Hydroxy-L-tyrosine carboxy-lyase, EC 4.1.1.28
   3,4-Dihydroxy-L-phenylalanine + H+ -> CO2 + Dopamine  (cytosol)
   Genes: Ddc

4. 4-(2-Aminoethyl)-1,2-benzenediol:oxygen oxidoreductase(deaminating)(flavin-containing), EC 1.4.3.4, 1.4.9.2, 1.4.3.21, 1.4.99.4
   Dopamine + H2O + O2 -> 3,4-Dihydroxyphenylacetaldehyde + Hydrogen peroxide + Ammonium  (cytosol)
   Genes: Maob or Aoc3 or Aoc1 or Aoc2 or Aoc2 or Maoa

5. Aldehyde dehydrogenase  3 4 dihydroxyphenylacetaldehyde  NAD, EC 1.2.1.5, 1.2.1.29, 1.2.1.3
   3,4-Dihydroxyphenylacetaldehyde + H2O + Nicotinamide adenine dinucleotide -> 3-4-Dihydroxyphenylacetate + 2 H+ + Nicotinamide adenine dinucleotide - reduced  (cytosol)
   Genes: Aldh3a1 or 222 or Aldh1a3 or Aldh3b1

6. 3,4-Dihydroxyphenylacetate:amet O-methyltransferase, EC 2.1.1.6
   3-4-Dihydroxyphenylacetate + S-Adenosyl-L-methionine -> S-Adenosyl-L-homocysteine + H+ + Homovanillate  (cytosol)
   Genes: Comt or Comt

7. 3-Methoxy-4-hydroxyphenylacetaldehyde:NAD+ oxidoreductase, EC 1.2.1.5
   3-Methoxy-4-hydroxyphenylacetaldehyde + H2O + Nicotinamide adenine dinucleotide <-> 2 H+ + Homovanillate + Nicotinamide adenine dinucleotide - reduced  (cytosol)
   Genes: Aldh3a1 or Aldh3b1 or 222 or Aldh1a3

8. 34DHPLACOX LPAREN NADP RPAREN, EC 1.2.1.5
   3,4-Dihydroxyphenylacetaldehyde + H2O + Nicotinamide adenine dinucleotide phosphate <-> 3-4-Dihydroxyphenylacetate + 2 H+ + Nicotinamide adenine dinucleotide phosphate - reduced  (cytosol)
   Genes: 222 or Aldh3b1 or Aldh3a1

9. Dopamine beta-monooxygenase, EC 1.14.17.1
   L-Ascorbate + Dopamine + O2 -> Dehydroascorbate + H2O + Norepinephrine  (cytosol)
   Genes: Moxd1 or Dbh

10. 4-[(1R)-2-Amino-1-hydroxyethyl]-1,2-benzenediol:oxygen oxidoreductase(deaminating)(flavin-containing), EC 1.4.3.4
   H2O + Norepinephrine + O2 -> 3,4-Dihydroxymandelaldehyde + Hydrogen peroxide + Ammonium  (cytosol)
   Genes: Maoa or Maob

11. 3,4-Dihydroxymandelaldehyde:NAD+ oxidoreductase, EC 1.2.1.5
   3,4-Dihydroxymandelaldehyde + H2O + Nicotinamide adenine dinucleotide -> 3,4-Dihydroxymandelate + 2 H+ + Nicotinamide adenine dinucleotide - reduced  (cytosol)
   Genes: Aldh3b1 or Aldh3a1 or Aldh1a3

12. 3,4-Dihydroxymandelaldehyde:NADP+ oxidoreductase, EC 1.2.1.5
   3,4-Dihydroxymandelaldehyde + H2O + Nicotinamide adenine dinucleotide phosphate <-> 3,4-Dihydroxymandelate + 2 H+ + Nicotinamide adenine dinucleotide phosphate - reduced  (cytosol)
   Genes: Aldh3b1 or 222

13. Noradrenaline N-methyltransferase, EC 2.1.1.28
   S-Adenosyl-L-methionine + Norepinephrine -> Adrenaline + S-Adenosyl-L-homocysteine + H+  (cytosol)
   Genes: Pnmt

14. 4-[(1R)-1-Hydroxy-2-(methylamino)ethyl]-1,2-benzenediol:oxygen oxidoreductase(deaminating)(flavin-containing), EC 1.4.3.4
   Adrenaline + H2O + O2 -> 3,4-Dihydroxymandelaldehyde + Hydrogen peroxide + Methylamine  (cytosol)
   Genes: Maoa or Maob

15. Methylamine:oxygen oxidoreductase (deaminating) (copper-containing), EC 1.4.3.21, 1.4.3.6
   H2O + Methylamine + O2 -> Formaldehyde + Hydrogen peroxide + Ammonium  (cytosol)
   Genes: Aoc3 or Aoc1 or Aoc2 or Aoc2

16. Formaldehyde dehydrogenase, EC 1.1.1.284, 1.2.1.1
   Formaldehyde + Reduced glutathione + Nicotinamide adenine dinucleotide <-> S-Formylglutathione + H+ + Nicotinamide adenine dinucleotide - reduced  (cytosol)
   Genes: Adh5

17. S-Formylglutathione hydralase, EC 3.1.2.12
   S-Formylglutathione + H2O <-> Formate + Reduced glutathione + H+  (cytosol)
   Genes: Esd

18. S-Adenosyl-L-methionine:catechol O-methyltransferase, EC 2.1.1.6
   Adrenaline + S-Adenosyl-L-methionine -> S-Adenosyl-L-homocysteine + H+ + Metanephrine  (cytosol)
   Genes: Comtd1

19. S-Adenosyl-L-methionine:catechol O-methyltransferase, EC 2.1.1.6
   S-Adenosyl-L-methionine + Norepinephrine -> S-Adenosyl-L-homocysteine + H+ + L-Normetanephrine  (cytosol)
   Genes: Comt or Comtd1 or Comt

20. Monoamine oxidase (L-Normetanephrine), EC 1.4.3.4
   H2O + L-Normetanephrine + O2 -> 3-Methoxy-4-hydroxyphenylglycolaldehyde + Hydrogen peroxide + Ammonium  (cytosol)
   Genes: Maoa or Maob

21. 3-Methoxy-4-hydroxyphenylglycolaldehyde:NAD+ oxidoreductase, EC 1.2.1.5
   3-Methoxy-4-hydroxyphenylglycolaldehyde + H2O + Nicotinamide adenine dinucleotide -> 3-Methoxy-4-hydroxymandelate + 2 H+ + Nicotinamide adenine dinucleotide - reduced  (cytosol)
   Genes: 222 or Aldh1a3 or Aldh3b1 or Aldh3a1

22. 3-Methoxy-4-hydroxyphenylglycolaldehyde:NADP+ oxidoreductase, EC 1.2.1.5
   3-Methoxy-4-hydroxyphenylglycolaldehyde + H2O + Nicotinamide adenine dinucleotide phosphate <-> 3-Methoxy-4-hydroxymandelate + 2 H+ + Nicotinamide adenine dinucleotide phosphate - reduced  (cytosol)
   Genes: 222 or Aldh1a3 or Aldh3b1 or Aldh3a1

23. Dopamine:amet O-methyltransferase, EC 2.1.1.6
   S-Adenosyl-L-methionine + Dopamine -> 3-Methoxytyramine + S-Adenosyl-L-homocysteine + H+  (cytosol)
   Genes: Comt or Comt

24. 3-Methoxytyramine:oxygen oxidoreductase (deaminating), EC 1.4.3.4
   3-Methoxytyramine + H2O + O2 -> 3-Methoxy-4-hydroxyphenylacetaldehyde + Hydrogen peroxide + Ammonium  (cytosol)
   Genes: Maoa or Maob

25. Tyrosine:dopa oxidase (dopaquinone producing 2), EC 1.14.18.1
   2 3,4-Dihydroxy-L-phenylalanine + O2 -> 2 L-dopaquinone + 2 H2O  (cytosol)
   Genes: Tyr

26. Dopaquinone isomerase 1
   L-dopaquinone <-> 2-Carboxy-2,3-dihydro-5,6-dihydroxyindole + H+  (cytosol)

27. L-dopachrome isomerase 1
   2 2-Carboxy-2,3-dihydro-5,6-dihydroxyindole + O2 -> 2 L-Dopachrome + 2 H2O  (cytosol)
   Genes: Tyr

28. Dopachrome tautomerase, EC 5.3.3.12
   L-Dopachrome <-> 5,6-Dihydroxyindole-2-carboxylate  (cytosol)
   Genes: Dct

29. TYRASE
   5,6-Dihydroxyindole-2-carboxylate -> Melanin c  (cytosol)
   Genes: Tyrp1

30. L-Tyrosine carboxy-lyase, EC 4.1.1.25, 4.1.1.28
   H+ + L-Tyrosine -> CO2 + Tyramine  (cytosol)
   Genes: Ddc

31. Tyramine:oxygen oxidoreductase(deaminating)(flavin-containing) (cytosol), EC 1.4.3.4, 1.4.3.22, 1.4.9.2, 1.4.3.21, 1.4.99.4
   H2O + O2 + Tyramine -> 4-Hydroxyphenylacetaldehyde + Hydrogen peroxide + Ammonium  (cytosol)
   Genes: Maoa or Maob

32. 4HOXPACDOX LPAREN NADP RPAREN, EC 1.2.1.5
   4-Hydroxyphenylacetaldehyde + H2O + Nicotinamide adenine dinucleotide phosphate <-> 4-Hydroxyphenylacetate + 2 H+ + Nicotinamide adenine dinucleotide phosphate - reduced  (cytosol)
   Genes: 222 or Aldh1a3 or Aldh3b1 or Aldh3a1

33. Tyrosine:dopa oxidase, EC 1.14.18.1
   O2 + 2 L-Tyrosine -> 2 3,4-Dihydroxy-L-phenylalanine  (cytosol)
   Genes: Tyr

34. Tyrosine transaminase, EC 2.6.1.57, 2.6.1.5, 2.6.1.9, 2.6.1.1
   2-Oxoglutarate + L-Tyrosine <-> 3-(4-Hydroxyphenyl)pyruvate + L-Glutamate  (cytosol)
   Genes: Got1

35. 4 Hydroxyphenylpyruvateoxygen oxidoreductase, EC 1.13.11.27
   3-(4-Hydroxyphenyl)pyruvate + O2 -> CO2 + Homogentisate C8H7O4  (cytosol)
   Genes: Hpd

36. Homogentisateoxygen 1 2 oxidoreductase  decyclizing, EC 1.13.11.5
   Homogentisate C8H7O4 + O2 -> 4 Maleylacetoacetate C8H6O6 + H+  (cytosol)
   Genes: Hgd

37. Maleylacetoacetate isomerase, EC 5.2.1.2
   4 Maleylacetoacetate C8H6O6 -> 4 Fumarylacetoacetate C8H6O6  (cytosol)
   Genes: Gstz1 or Gstz1 or Gstz1

38. Fumarylacetoacetase, EC 3.7.1.2
   4 Fumarylacetoacetate C8H6O6 + H2O -> Acetoacetate + Fumarate + H+  (cytosol)
   Genes: Fah

39. Tyrosine transaminase  irreversible  mitochondrial, EC 2.6.1.57, 2.6.1.5, 2.6.1.9, 2.6.1.1
   3-(4-Hydroxyphenyl)pyruvate + L-Glutamate <-> 2-Oxoglutarate + L-Tyrosine  (mitochondria)
   Genes: Tat or Got2

40. Iodide:hydrogen-peroxide oxidoreductase 2, EC 1.11.1.8
   3-Iodo-L-tyrosine + Iodine c -> 3,5-Diiodo-L-tyrosine + H+ + I c  (cytosol)
   Genes: Tpo or Tpo or Tpo or Tpo or Tpo

41. Iodide:hydrogen-peroxide oxidoreductase 3, EC 1.11.1.8
   3,5-Diiodo-L-tyrosine + 3-Iodo-L-tyrosine + Hydrogen peroxide -> 2-Aminoacrylate + 2 H2O + Triiodothyronine  (cytosol)
   Genes: Tpo or Tpo or Tpo or Tpo or Tpo

42. Triiodothyronine Sulfotransferase, EC 2.8.2.1
   3'-Phosphoadenylyl sulfate + Triiodothyronine -> H+ + Adenosine 3',5'-bisphosphate + Triiodothyronine sulfate  (cytosol)
   Genes: Sult1a1 or Sult1a1 or Sult1a1 or Sult1a1 or Sult1a1

43. Iodide:hydrogen-peroxide oxidoreductase 4, EC 1.11.1.8
   2 3,5-Diiodo-L-tyrosine + Hydrogen peroxide -> 2-Aminoacrylate + 2 H2O + L-Thyroxine  (cytosol)
   Genes: Tpo or Tpo or Tpo or Tpo or Tpo

44. Thyroid peroxidase, EC 1.11.1.8
   Hydrogen peroxide + 2 H+ + 2 I c -> 2 H2O + Iodine c  (cytosol)
   Genes: Tpo or Tpo or Tpo or Tpo or Tpo

45. Iodide:hydrogen-peroxide oxidoreductase, EC 1.11.1.8
   Iodine c + L-Tyrosine -> 3-Iodo-L-tyrosine + H+ + I c  (cytosol)
   Genes: Tpo or Tpo or Tpo or Tpo or Tpo

Genes: Comt, Aldh3a1, 222, Aldh1a3, Aldh3b1, Hpd, Ddc, Maoa, Maob, Aoc3, Aoc1, Aoc2, Dct, Moxd1, Dbh, Tyr, Adh5, Fah, Duox1, Duox2, Hgd, Tpo, Gstz1, Pnmt, Comtd1, Esd, Sult1a1, Th, Tyrp1, Got1, Tat, Got2